MNXR197640: cyanidin 3-O-glactoside 2"-O-xyloside glucosykltransferase

Reaction: UDP (MNXM1102128) + Cyanidin 3-O-(6''-glucosyl-2''-xylosylgalactoside) (MNXM1368534) + H(+) (MNXM1) = UDP-alpha-D-glucose (MNXM1364019) + Cyanidin 3-O-(beta-D-xylosyl-(1->2)-beta-D-galactoside) (MNXM1368792)
Mass and charge balanced.
Compounds:
- UDP (MNXM1102128; chebi:58223), C9H11N2O12P2, charge -3, SMILES O=C1C=CN([C@@H]2O[C@H](COP(=O)([O-])OP(=O)([O-])[O-])[C@@H](O)[C@H]2O)C(=O)N1
- Cyanidin 3-O-(6''-glucosyl-2''-xylosylgalactoside) (MNXM1368534; seedM:cpd05519), C32H38O20, charge 0, SMILES O=C1C=C(O)C=C2OC(C3=CC=C(O)C(O)=C3)=C(O[C@@H]3O[C@H](CO[C@@H]4O[C@H](CO)[C@@H](O)[C@H](O)[C@H]4O)[C@H](O)[C@H](O)[C@H]3O[C@@H]3OC[C@@H](O)[C@H](O)[C@H]3O)C=C12
- H(+) (MNXM1; mnx:PROTON), H, charge 1, SMILES [H+]
- UDP-alpha-D-glucose (MNXM1364019; chebi:58885), C15H22N2O17P2, charge -2, SMILES O=C1C=CN([C@@H]2O[C@H](COP(=O)([O-])OP(=O)([O-])O[C@H]3O[C@H](CO)[C@@H](O)[C@H](O)[C@H]3O)[C@@H](O)[C@H]2O)C(=O)N1
- Cyanidin 3-O-(beta-D-xylosyl-(1->2)-beta-D-galactoside) (MNXM1368792; seedM:cpd31118), C26H28O15, charge 0, SMILES O=C1C=C(O)C=C2OC(C3=CC=C(O)C(O)=C3)=C(O[C@@H]3O[C@H](CO)[C@H](O)[C@H](O)[C@H]3O[C@@H]3OC[C@@H](O)[C@H](O)[C@H]3O)C=C12

The same reaction in each source database:
- ModelSEED rxn47803 (cyanidin 3-O-glactoside 2"-O-xyloside glucosykltransferase): UDP-glucose + cyanidin 3-O-(beta-D-xylosyl-(1->2)-beta-D-galactoside) = UDP + cyanidin 3-O-(6-O-beta-D-glucosyl-2-O-beta-D-xylosyl-beta-D-galactoside)
